Pathway figure: Fabrication and the proposed mechanism of G‐LNP@S‐D to restore phagocytic function and enhance antigen presentation for lymphatic metastasis eradication
Paper: PMC12866800
Candidate Homo sapiens genes, from OCR of the figure and alias matching: CD86, CD80, CXCL9, CXCL10, CD4
